A KEGG ortholog group

Functional classification
  KEGG Orthology (KO) > Not Included in Pathway or Brite > Unclassified: metabolism > Enzymes with EC numbers
  Enzymes > 6. Ligases > 6.3  Forming carbon-nitrogen bonds > 6.3.2  Acid-D-amino-acid ligases (peptide synthases) > 6.3.2.20  this ortholog

This ortholog is indoleacetate---lysine synthetase.
KEGG ortholog K03397
EC: 6.3.2.20

Cross-references
  GO: 0047721

References
  Roberto FF et al. Expression and fine structure of the gene encoding N epsilon-(indole-3-acetyl)-L-lysine synthetase from Pseudomonas savastanoi. Proc Natl Acad Sci U S A 87:5797-801 (1990) PMID:2377619
